Pathways involved in necroptosis
Insights on the crosstalk among different cell death mechanisms. Georgette Eskander, et al. Cell Death Discov. 2025;11(NA). PMC11811070, F4

The necroptosis pathway is initiated by the interaction between ligands and their death receptors, such as Fas, TNFR1, IFNRs, TLRs, or DNA-sensing molecules like ZBP1/DAI. In the TNFR1-dependent pathway, TNF-α binds to TNFR1, forming complex I (DISC) where RIPK1 is polyubiquitinated by cIAP1 or LUBAC, activating NF-κB signaling to promote cell survival. When NF-κB activation is suppressed, RIPK1, FADD, and caspase-8 form complex IIa, inducing apoptosis. If caspase-8 is inhibited or suppressed, RIPK1, FADD, and caspase-8 form complex IIb, leading to RIPK3 and MLKL activation, which forms the necrosome. Phosphorylated MLKL translocates to the plasma membrane, forming pores, resulting in membrane rupture and necroptosis

Text mining of the figure suggests these Homo sapiens genes: TRADD, RIPK1, CYLD, TRAF2, FAS, RIPK3, FADD, MLKL, ZBP1
